Reaction catalysed:
- uridine + H2O = D-ribose + uracil
Rhea reactions: uridine + H2O = D-ribose + uracil (RHEA:15577)
Cofactors recorded on its proteins: Ca(2+) (3)
Pathways recorded on its proteins:
- Purine metabolism; purine nucleoside salvage (2)

Swiss-Prot proteins (8 in 6 organisms):
- Arabidopsis thaliana (Mouse-ear cress): URH1 (Q9SJM7), URH2 (Q8LAC4)
- Caenorhabditis elegans: Y43F8C.13 (Q9XWN7)
- Crithidia fasciculata: IUNH (Q27546)
- Leishmania major: NSNH (P83851)
- Oryza sativa subsp. japonica (Rice): URH1 (Q6ZJ05), URH2 (Q652Q8)
- Saccharomyces cerevisiae (strain ATCC 204508 / S288c) (Baker's yeast): URH1 (Q04179)

This is EC 3.2.2.3, uridine nucleosidase.
Other names: Uridine ribohydrolase
Class: Hydrolases (EC 3.-.-.-) > Glycosylases (EC 3.2.-.-) > Hydrolyzing N-glycosyl compounds (EC 3.2.2.-)
